uncharacterized protein
KEGG ortholog K09130
